# nuclear GTP-binding protein
KEGG ortholog K14538
Symbol: NUG1, GNL3

Pathways:
Ribosome biogenesis in eukaryotes (map03008)

Functional classification:
KEGG Orthology (KO) > Brite Hierarchies > Protein families: genetic information processing > Ribosome biogenesis
Ribosome biogenesis > Eukaryotic type > Pre-60S particles > GTPases

Genes in model organisms:
Homo sapiens (human): GNL3, GNL3L
Mus musculus (house mouse): Gnl3l, Gnl3
Drosophila melanogaster (fruit fly): Ns1
Caenorhabditis elegans (nematode): nst-1
Saccharomyces cerevisiae (budding yeast): NUG1
Arabidopsis thaliana (thale cress): NSN1
Rattus norvegicus (rat): Gnl3l, Gnl3
Danio rerio (zebrafish): gnl3, gnl3l
Schizosaccharomyces pombe (fission yeast): grn1
Oryza sativa japonica (Japanese rice): 4325442

Cross-references:
COG: COG1161

References:
Bassler J et al. The NUG1 GTPase reveals and N-terminal RNA-binding domain that is essential for association with 60 S pre-ribosomal particles. J Biol Chem 281:24737-44 (2006) doi:10.1074/jbc.M604261200
Du X et al. The homologous putative GTPases Grn1p from fission yeast and the human GNL3L are required for growth and play a role in processing of nucleolar pre-rRNA. Mol Biol Cell 17:460-74 (2006) doi:10.1091/mbc.E05-09-0848
